Regulated entity: UGT1A9
Type: protein
Organism: Homo sapiens
Identifier: O60656
Protein name: UDP-glucuronosyltransferase 1A9

Curated causal relations that act on it:
1. HNF1A (Hepatocyte nuclear factor 1-alpha) increases the expression of UGT1A9 by transcriptional regulation.
  Evidence (PMID 15044625; Homo sapiens, CACO-2 cell): Using gel shift and functional assays, HNF1alpha was demonstrated to bind to and activate the UGT1A8, -1A9, and -1A10 promoters. In contrast, Cdx2 bound to and activated the UGT1A8 and -1A10 promoters but could not activate the UGT1A9 promoter.